3,4-dichlorotoluene degradation

Organisms with evidence: Cupriavidus sp. PS12
Source: MetaCyc
The source copy stores no step order; order and directions below are inferred from shared metabolites.

Steps:
1. 3,4-dichlorotoluene + oxygen + NADH + H+ => (1R,2S)-3,4-dichloro-6-methylcyclohexa-3,5-diene-1,2-diol + NAD+ (EC 1.14.12.26; RXN-10092)
   enzyme: 3,4-dichlorotoluene dioxygenase [Cupriavidus sp. PS12], encoded by tecA2 (O24677) + tecA1 (O24676) + tecA3 (O24678) + tecA4 (O24679)
2. (1R,2S)-3,4-dichloro-6-methylcyclohexa-3,5-diene-1,2-diol + NAD+ => 3,4-dichloro-6-methylcatechol + NADH + H+ (EC 1.3.1.119; RXN-10095)
   enzyme: 3,4-dichlorotoluene dihydrodiol dehydrogenase [Cupriavidus sp. PS12], encoded by tecB (O69264)
3. 3,4-dichloro-6-methylcatechol + oxygen => 2,3-dichloro-5-methyl-muconate + 2 H+ (RXN-10098)
   enzyme: 3,4-dichloro-6-methylcatechol 1,2-dioxygenase, gene not recorded (protein chlorocatechol 1,2-dioxygenase subunit)
4. 2,3-dichloro-5-methyl-muconate + H+ <=> 2-chloro-2-(2-chloro-4-methyl-5-oxofuran-2-yl)acetate (EC 5.5.1.7; RXN-10103)
   enzyme: 2,3-dichloro-5-methyl-muconate cycloisomerase, gene not recorded (protein chloromuconate cycloisomerase subunit)
5. 2-chloro-2-(2-chloro-4-methyl-5-oxofuran-2-yl)acetate => 5-chloro-2-methyl-dienelactone + chloride + H+ (RXN-17088; spontaneous)
6. 5-chloro-2-methyl-dienelactone + H2O => 5-chloro-2-methyl-maleylacetate + H+ (RXN-10104)
   enzyme: 5-chloro-2-methyl-dienelactone hydrolase, gene not recorded

Genes (5): tecA2, tecA1, tecA3, tecA4, tecB

Identifier: PWY-6192
Pathway class: Dichlorotoluene Degradation
Expected taxonomic range: Bacteria
Key reactions: 3,4-dichlorotoluene dioxygenase
